Relations of Homo sapiens B4GALT5 in Recon X, through Pathway Commons
These relations were computed from reaction records, so a cited paper may support only one of the underlying steps.

B4GALT5 catalyses a step that follows the step catalysed by B3GNT2 [PMID 1903938, 3094506, 3144273, 9405390, 9405606, 9435216 and 6 more]; B3GNT3 [PMID 1903938, 3094506, 3144273, 9405390, 9405606, 9435216 and 6 more]; B3GNT4 [PMID 1903938, 3094506, 3144273, 9405390, 9405606, 9435216 and 6 more]; B3GNT7 [PMID 1903938, 3094506, 3144273, 9405390, 9405606, 9435216 and 6 more]; B3GNT8 [PMID 1903938, 3094506, 3144273, 9405390, 9405606, 9435216 and 6 more]; B3GNTL1 [PMID 1903938, 3094506, 3144273, 9405390, 9405606, 9435216 and 6 more]; B4GAT1 [PMID 1903938, 3094506, 3144273, 9405390, 9405606, 9435216 and 6 more]; CHST2 [PMID 1903938, 3094506, 3144273, 9405390, 9435216, 9722682 and 8 more]; CHST4 [PMID 1903938, 3094506, 3144273, 9405390, 9435216, 9722682 and 8 more]; CHST6 [PMID 1903938, 3094506, 3144273, 9405390, 9435216, 9722682 and 8 more]; GCNT3 [PMID 1903938, 3094506, 3144273, 9405390, 9435216, 9915862 and 2 more]; SLC35A2 [PMID 1903938, 3094506, 3144273, 8889805, 9010752, 9399569 and 7 more]; ST3GAL1 [PMID 1903938, 3094506, 3144273, 7901202, 8027041, 8288606 and 5 more]; ST3GAL2 [PMID 1903938, 3094506, 3144273, 7901202, 8027041, 8288606 and 5 more].
B4GALT5 catalyses a step that precedes the step catalysed by B3GNT2 [PMID 1903938, 3094506, 3144273, 9405390, 9405606, 9435216 and 6 more]; B3GNT3 [PMID 1903938, 3094506, 3144273, 9405390, 9405606, 9435216 and 6 more]; B3GNT4 [PMID 1903938, 3094506, 3144273, 9405390, 9405606, 9435216 and 6 more]; B3GNT7 [PMID 1903938, 3094506, 3144273, 9405390, 9405606, 9435216 and 6 more]; B3GNT8 [PMID 1903938, 3094506, 3144273, 9405390, 9405606, 9435216 and 6 more]; B3GNTL1 [PMID 1903938, 3094506, 3144273, 9405390, 9405606, 9435216 and 6 more]; B4GAT1 [PMID 1903938, 3094506, 3144273, 9405390, 9405606, 9435216 and 6 more]; CHST1 [PMID 1903938, 3094506, 3144273, 8991509, 9405390, 9405439 and 5 more]; CHST3 [PMID 1903938, 3094506, 3144273, 8991509, 9405390, 9405439 and 5 more]; ENTPD4 [PMID 1903938, 3094506, 3144273, 9405390, 9435216, 9556635 and 5 more]; ST3GAL1 [PMID 1903938, 3094506, 3144273, 7901202, 8027041, 8288606 and 6 more]; ST3GAL2 [PMID 1903938, 3094506, 3144273, 7901202, 8027041, 8288606 and 6 more]; ST6GAL1 [PMID 8027041, 9597550].
B4GALT5 controls consumption of N(4)-\{N-acetyl-beta-D-glucosaminyl-(1->2)-alpha-D-mannosyl-(1->3)-[N-acetyl-beta-D-glucosaminyl-(1->2)-alpha-D-mannosyl-(1->6)]-beta-D-mannosyl-(1->4)-N-acetyl-beta-D-glucosaminyl-(1->4)-[alpha-L-fucosyl-(1->6)]-N-acetyl-beta-D-glucosaminyl\}-L-asparagine [PMID 9597550]; N-acetyl-beta-D-glucosaminyl-1,6-(N-acetyl-beta-D-glucosaminyl-1,3)-N-acetyl-D-galactosaminyl group [PMID 1903938, 3094506, 3144273, 9405390, 9435216, 10747980 and 1 more]; UDP-D-galactose(2-) [PMID 1903938, 3094506, 3144273, 9405390, 9435216, 9597550 and 2 more].
B4GALT5 controls production of UDP(3-) [PMID 1714903, 1903938, 3094506, 3144273, 9405390, 9435216 and 9 more].